cholesterol alpha-oxide
Mus musculus, Comparative Toxicogenomics Database, MeSH C002415

Interactions in context:
- disparlure promotes the reaction [EPHX1 protein results in increased metabolism of cholesterol alpha-oxide] (PMID 2043152)
- EPHX1 protein results in increased metabolism of cholesterol alpha-oxide (PMID 2043152)
- Lanosterol analog inhibits the reaction [EPHX1 protein results in increased metabolism of cholesterol alpha-oxide] (PMID 2043152)
- cholesterol alpha-oxide inhibits the reaction [EPHX2 protein results in increased metabolism of stilbene oxide analog] (PMID 2043152)
